Relations of Homo sapiens GLB1 in HumanCyc, through Pathway Commons
These relations were computed from reaction records, so a cited paper may support only one of the underlying steps.

GLB1 catalyses a step that follows the step catalysed by B4GALT1 [PMID 11947697]; B4GALT2 [PMID 9405390]; LALBA [PMID 11947697].
GLB1 catalyses a step that precedes the step catalysed by ADPGK; B4GALT1 [PMID 11947697]; B4GALT2 [PMID 9405390]; GALM [PMID 12753898]; GCK [PMID 8325892]; H6PD [PMID 19804362]; HK1 [PMID 1637300]; HK2 [PMID 2177945, 21177945]; HK3 [PMID 21072205]; HKDC1; LALBA [PMID 11947697].
GLB1 controls consumption of 3'-ketolactose; alpha-lactose; beta-D-galactoside.
GLB1 controls production of D-galactopyranose [PMID 39554, 1755850, 1794986, 1953646, 2111707, 3143362 and 6 more]; allolactose.